ginsenoside Rb1
Homo sapiens, Comparative Toxicogenomics Database, MeSH C442759

Ginsenoside Rb1 results in increased expression of mRNA:
- HMOX1 (PMID 19781563)
- NFE2L2 (PMID 22780686)

Ginsenoside Rb1 results in increased phosphorylation of protein:
- AKT1 (PMID 19781563)

Ginsenoside Rb1 results in increased expression of:
- KCNE1 (PMID 24615935)

Ginsenoside Rb1 affects the activity of protein:
- KCNH2 (PMID 15842772)

Ginsenoside Rb1 results in increased expression of protein:
- PGR (PMID 16204943)

Ginsenoside Rb1 results in decreased expression of protein:
- SQSTM1 (PMID 34812491)

Interactions in context:
- 2-(4-morpholinyl)-8-phenyl-4H-1-benzopyran-4-one inhibits the reaction [ginsenoside Rb1 results in increased phosphorylation of AKT1 protein] (PMID 19781563)
- Fulvestrant inhibits the reaction [ginsenoside Rb1 results in increased phosphorylation of AKT1 protein] (PMID 19781563)
- Pertussis Toxin inhibits the reaction [ginsenoside Rb1 results in increased phosphorylation of AKT1 protein] (PMID 19781563)
- ginsenoside Rb1 inhibits the reaction [alpha-Chlorohydrin results in decreased expression of ATP6V1A mRNA] (PMID 34812491)
- ginsenoside Rb1 inhibits the reaction [alpha-Chlorohydrin results in decreased expression of ATP6V1B2 mRNA] (PMID 34812491)
- ginsenoside Rb1 inhibits the reaction [Oxidopamine results in increased activity of CASP3 protein] (PMID 19781563)
- ginsenoside Rb1 inhibits the reaction [alpha-Chlorohydrin results in decreased expression of CLCN7 mRNA] (PMID 34812491)
- ginsenoside Rb1 inhibits the reaction [alpha-Chlorohydrin results in decreased expression of CTSB mRNA] (PMID 34812491)
- ginsenoside Rb1 inhibits the reaction [alpha-Chlorohydrin results in decreased expression of CTSD mRNA] (PMID 34812491)
- 2-(4-morpholinyl)-8-phenyl-4H-1-benzopyran-4-one inhibits the reaction [ginsenoside Rb1 results in increased expression of HMOX1 protein] (PMID 19781563)
- Cycloheximide inhibits the reaction [ginsenoside Rb1 results in increased expression of HMOX1 mRNA] (PMID 19781563)
- Cycloheximide inhibits the reaction [ginsenoside Rb1 results in increased expression of HMOX1 protein] (PMID 19781563)
- Dactinomycin inhibits the reaction [ginsenoside Rb1 results in increased expression of HMOX1 mRNA] (PMID 19781563)
- Dactinomycin inhibits the reaction [ginsenoside Rb1 results in increased expression of HMOX1 protein] (PMID 19781563)
- Fulvestrant inhibits the reaction [ginsenoside Rb1 results in increased expression of HMOX1 mRNA] (PMID 19781563)
- Fulvestrant inhibits the reaction [ginsenoside Rb1 results in increased expression of HMOX1 protein] (PMID 19781563)
- ginsenoside Rb1 results in increased expression of and results in increased activity of HMOX1 protein (PMID 19781563)
- Pertussis Toxin inhibits the reaction [ginsenoside Rb1 results in increased expression of HMOX1 mRNA] (PMID 19781563)
- Pertussis Toxin inhibits the reaction [ginsenoside Rb1 results in increased expression of HMOX1 protein] (PMID 19781563)
- ginsenoside Rb1 inhibits the reaction [alpha-Chlorohydrin results in decreased expression of LAMP1 mRNA] (PMID 34812491)
- 2-(4-morpholinyl)-8-phenyl-4H-1-benzopyran-4-one inhibits the reaction [ginsenoside Rb1 results in increased localization of NFE2L2 protein] (PMID 19781563)
- Fulvestrant inhibits the reaction [ginsenoside Rb1 results in increased localization of NFE2L2 protein] (PMID 19781563)
- [ginsenoside Rb1 co-treated with ginsenoside 20S-protopanaxatriol] results in increased expression of NFE2L2 protein (PMID 22780686)
- ginsenoside Rb1 results in increased activity of and results in increased localization of NFE2L2 protein (PMID 19781563)
- Pertussis Toxin inhibits the reaction [ginsenoside Rb1 results in increased localization of NFE2L2 protein] (PMID 19781563)
- ginsenoside Rb1 promotes the reaction [Adenosine Triphosphate results in increased activity of P2RX4 protein] (PMID 30545933)
- ginsenoside Rb1 binds to and results in decreased activity of SLCO1B3 protein (PMID 25297453)
- ginsenoside Rb1 inhibits the reaction [alpha-Chlorohydrin results in increased expression of SQSTM1 protein] (PMID 34812491)
- [ginsenoside Rb1 co-treated with alpha-Chlorohydrin] affects the localization of TFEB protein (PMID 34812491)
- ginsenoside Rb1 inhibits the reaction [alpha-Chlorohydrin results in decreased expression of TFEB mRNA] (PMID 34812491)

Effects on cell and tissue processes:
- ginsenoside Rb1 inhibits the reaction [alpha-Chlorohydrin results in increased apoptotic process], in Hep G2 Cells (PMID 34812491)
- ginsenoside Rb1 inhibits the reaction [[alpha-Chlorohydrin affects autophagy] which results in decreased autolysosome], in Hep G2 Cells (PMID 34812491)
- ginsenoside Rb1 inhibits the reaction [[alpha-Chlorohydrin affects autophagy] which results in increased autophagosome], in Hep G2 Cells (PMID 34812491)
- ginsenoside Rb1 results in increased cardiac muscle cell differentiation, in Embryonic Stem Cells (PMID 24615935)
- ginsenoside Rb1 inhibits the reaction [alpha-Chlorohydrin results in decreased cellular metabolic process], in Hep G2 Cells (PMID 34812491)
- ginsenoside Rb1 results in increased cellular response to chemical stress, in HeLa Cells, MDA-MB-231 Cells (PMID 28534845)
- ginsenoside Rb1 results in increased negative regulation of cell population proliferation, in HeLa Cells, MDA-MB-231 Cells (PMID 28534845)
- ginsenoside Rb1 results in increased negative regulation of mitotic cell cycle, in Colon, Cell Line, Tumor (PMID 17912442)
- ginsenoside Rb1 results in increased positive regulation of apoptotic process, in Colon, Cell Line, Tumor (PMID 17912442, 19048608)
- ginsenoside Rb1 results in decreased positive regulation of cell population proliferation, in Colon, Cell Line, Tumor (PMID 17912442, 19048608)
- ginsenoside Rb1 results in decreased positive regulation of DNA biosynthetic process, in Colon, Cell Line, Tumor (PMID 17912442)
- ginsenoside Rb1 inhibits the reaction [[alpha-Chlorohydrin affects protein import into nucleus] which results in decreased import of TFEB protein], in Hep G2 Cells (PMID 34812491)
- ginsenoside Rb1 inhibits the reaction [alpha-Chlorohydrin results in increased protein lipidation], in Hep G2 Cells (PMID 34812491)
- ginsenoside Rb1 results in increased protein lipidation, in Hep G2 Cells (PMID 34812491)
